Organism: Shewanella pealeana (strain ATCC 700345 / ANG-SQ1)

Member: 2-dehydro-3-deoxyphosphooctonate aldolase, gene kdsA (Spea_3121), UniProt A8H7A0, EC 2.5.1.55
  D-arabinose 5-phosphate + phosphoenolpyruvate + H2O = 3-deoxy-alpha-D-manno-2-octulosonate-8-phosphate + phosphate [RHEA:14053]
  Location: Cytoplasm
  Evidence for the pathway: by sequence model
Member: 8-amino-3,8-dideoxy-manno-octulosonate cytidylyltransferase, gene kdsB (Spea_1985), UniProt A8H420, EC 2.7.7.90
  8-amino-3,8-dideoxy-alpha-D-manno-octulosonate + CTP = CMP-8-amino-3,8-dideoxy-alpha-D-manno-oct-2-ulosonate + diphosphate [RHEA:49284]
  Location: Cytoplasm
  Function: Activates KDO8N (a required 8-carbon sugar) for incorporation into bacterial lipopolysaccharide in the Shewanella genus.
  Evidence for the pathway: by sequence model

Pathway: lipopolysaccharide biosynthesis (bacterial outer membrane biogenesis) in Shewanella pealeana (strain ATCC 700345 / ANG-SQ1).
